Pathway figure: A, Classical ER membrane-associated and nuclear-associated signaling
Paper: Genes Associated with Membrane-Initiated Signaling of Estrogen and Energy Homeostasis. T. A. Roepke, et al. Endocrinology. 2008 Dec;149(12):6113-6124. PMC2613047, Figure 5

Caption: A, Classical ER membrane-associated and nuclear-associated signaling. B, Signaling pathways for the novel membrane ER (mER). 1) Estrogen can activate the classical ER-mediated (ERα/β) pathways leading to changes in mRNA transcription of relevant genes via ERE. 2) Both ERs are regulated by STX, and may be a mechanism for the interaction of classical ER and mER signaling. 3) Estrogen can bind to membrane-associated classical ER leading to the activation of signal transduction pathways to control gene transcription and cellular functions. The putative mER is a G protein-coupled receptor (GPCR) linked to Gq/11 protein that activates PLC-PKC-PKA pathway may control gene transcription via pCREB-CRE. The activation of PKC can also lead to changes in gene transcription via the phosphorylation of other signaling proteins (MAPK/ERK). 4) The hydrolysis of phosphatidylinositol (4,5)-bisphosphate (PIP2) into 1,4,5-trisphosphate (IP3) may also initiate calcium-dependent signaling molecules (CaM/CaMK) to control transcription. Several of these genes are associated with cation and anion channels (Cav3.1, GLR) or proteins that impinge on channel functions (AKAP). 5) Changes in neuronal excitability either by channel expression or channel modulation may also control gene expression. A few of the genes analyzed by qPCR are involved in calcium signaling (CaMK II) and protein trafficking (GEC1).
